A compound

Properties:
* Formula: C28H43N5O23P2
* Exact mass: 879.1824
* Mol weight: 879.61

Reactions:
* ATP + UDP-N-acetylmuramoyl-L-alanine + D-Glutamate <=> ADP + Orthophosphate + this compound (R02783, EC 6.3.2.9)
* ATP + this compound + L-Lysine <=> ADP + Orthophosphate + UDP-N-acetylmuramoyl-L-alanyl-gamma-D-glutamyl-L-lysine (R02786, EC 6.3.2.7)
* ATP + this compound + meso-2,6-Diaminoheptanedioate <=> ADP + Orthophosphate + UDP-N-acetylmuramoyl-L-alanyl-gamma-D-glutamyl-meso-2,6-diaminopimelate (R02788, EC 6.3.2.13)
* ATP + this compound + D-Lysine <=> ADP + Orthophosphate + N6-(UDP-N-acetyl-alpha-D-muramoyl-L-alanyl-gamma-D-glutamyl)-D-lysine (R09596, EC 6.3.2.37)
* ATP + UDP-N-acetyl-alpha-D-muramoyl-L-alanyl-L-glutamate + H2O <=> AMP + Diphosphate + this compound (R12271, EC 5.1.1.23)

Pathways:
* D-Amino acid metabolism (map00470)
* Peptidoglycan biosynthesis (map00550)
* Metabolic pathways (map01100)

The compound described above: UDP-N-acetylmuramoyl-L-alanyl-D-glutamate
KEGG compound C00692
Also called: UDP-N-acetyl-alpha-D-muramoyl-L-alanyl-D-glutamate

Cross-references:
* PubChem: 3960
* ChEBI: 16970 46143
* PDB-CCD: UAG[PDBj]
* J-GLOBAL: J2.730.233E
